Mrps9: innate immunity interactions
Curated in InnateDB. Organism: Mus musculus.

- Mrps9 interacts with Ppp2ca (physical association). pull down, fibroblast, embryonic fibroblast cell line, PMID 17163575